LncRNA Regulates HCC Invasion and Progression by Modulating Tumor Immune Escape
Long Non-Coding RNAs: Potential Biomarkers and Targets for Hepatocellular Carcinoma Therapy and Diagnosis. Donghong Yuan, et al. Int J Biol Sci. 2021;17(1):220-235. PMC7757045, F4

LncRNA Regulates HCC Invasion and Progression by Modulating Tumor Immune Escape. LncRNA promotes tumor immune escape in HCC. For example, NEAT1 inhibits the expression of miR-155 and increases the activity of Tim3, resulting in apoptosis of CD8+ T cells. Lnc-Tim3 inhibits NF-AT1 and AP1 signaling, thereby inducing CD8+ T cell failure. In addition, lnc-EGFR activates the RAS/ERK/AP1/NF-AT1 signaling pathway to promote Treg cell differentiation, thereby contributing to tumor cell immune escape.

Candidate Homo sapiens genes, from OCR of the figure and alias matching: EGFR, FENDRR, LCK, GADD45B
